homoserine O-succinyltransferase/O-acetyltransferase
KEGG ortholog K00651
Symbol: metA
EC: 2.3.1.46, 2.3.1.31

Reactions catalysed:
- Acetyl-CoA + L-Homoserine <=> CoA + O-Acetyl-L-homoserine (R01776)
- Succinyl-CoA + L-Homoserine <=> CoA + O-Succinyl-L-homoserine (R01777)

Pathways:
- Cysteine and methionine metabolism (map00270)
- Sulfur metabolism (map00920)
- Metabolic pathways (map01100)
- Biosynthesis of secondary metabolites (map01110)
- Microbial metabolism in diverse environments (map01120)
- Biosynthesis of amino acids (map01230)

Modules:
- Methionine biosynthesis, aspartate => homoserine => methionine (M00017)

Functional classification:
- Enzymes > 2. Transferases > 2.3  Acyltransferases > 2.3.1  Transferring groups other than aminoacyl groups > 2.3.1.31  homoserine O-acetyltransferase
- Enzymes > 2. Transferases > 2.3  Acyltransferases > 2.3.1  Transferring groups other than aminoacyl groups > 2.3.1.46  homoserine O-succinyltransferase

Genes in model organisms:
- Escherichia coli K-12 MG1655: metA
- Bacillus subtilis subsp. subtilis 168: metA

Cross-references:
- COG: COG1897
- GO: 0008899 0004414

References:
- Born TL and Blanchard JS. Enzyme-catalyzed acylation of homoserine: mechanistic characterization of the Escherichia coli metA-encoded homoserine transsuccinylase. Biochemistry 38:14416-23 (1999) doi:10.1021/bi991710o
